Organism: Homo sapiens
Source: HumanCyc (gene list; steps from MetaCyc)

Reaction steps:
1. an acetoacetyl-[acp domain within a fatty acid synthase] + NADPH + H+ => a (3R)-3-hydroxybutanoyl-[acp domain within a fatty acid synthase] + NADP+ (EC 2.3.1.85, 2.3.1.86)
2. a (3R)-3-hydroxybutanoyl-[acp domain within a fatty acid synthase] => a (2E)-but-2-enoyl-[acp domain within a fatty acid synthase] + H2O (EC 2.3.1.85, 2.3.1.86)
3. a (2E)-but-2-enoyl-[acp domain within a fatty acid synthase] + NADPH + H+ => a butanoyl-[acp domain within a fatty acid synthase] + NADP+ (EC 2.3.1.86, 2.3.1.85)
4. a butanoyl-[acp domain within a fatty acid synthase] + malonyl-CoA + H+ => a 3-oxohexanoyl-[acp domain within a fatty acid synthase] + CO2 + coenzyme A (EC 2.3.1.85, 2.3.1.86)
5. a 3-oxohexanoyl-[acp domain within a fatty acid synthase] + NADPH + H+ => a (3R)-3-hydroxyhexanoyl-[acp domain within a fatty acid synthase] + NADP+ (EC 2.3.1.85, 2.3.1.86)
6. a (3R)-3-hydroxyhexanoyl-[acp domain within a fatty acid synthase] => a (2E)-hex-2-enoyl-[acp domain within a fatty acid synthase] + H2O (EC 2.3.1.85, 2.3.1.86)
7. a (2E)-hex-2-enoyl-[acp domain within a fatty acid synthase] + NADPH + H+ => a hexanoyl-[acp domain within a fatty acid synthase] + NADP+ (EC 2.3.1.86, 2.3.1.85)
8. a hexanoyl-[acp domain within a fatty acid synthase] + malonyl-CoA + H+ => a 3-oxooctanoyl-[acp domain within a fatty acid synthase] + CO2 + coenzyme A (EC 2.3.1.85, 2.3.1.86)
9. a 3-oxooctanoyl-[acp domain within a fatty acid synthase] + NADPH + H+ => a (3R)-3-hydroxyoctanoyl-[acp domain within a fatty acid synthase] + NADP+ (EC 2.3.1.85, 2.3.1.86)
10. a (3R)-3-hydroxyoctanoyl-[acp domain within a fatty acid synthase] => a (2E)-oct-2-enoyl-[acp domain within a fatty acid synthase] + H2O (EC 2.3.1.85, 2.3.1.86)
11. a (2E)-oct-2-enoyl-[acp domain within a fatty acid synthase] + NADPH + H+ => an octanoyl-[acp domain within a fatty acid synthase] + NADP+ (EC 2.3.1.86, 2.3.1.85)
12. an octanoyl-[acp domain within a fatty acid synthase] + malonyl-CoA + H+ => a 3-oxodecanoyl-[acp domain within a fatty acid synthase] + CO2 + coenzyme A (EC 2.3.1.85, 2.3.1.86)
13. a 3-oxodecanoyl-[acp domain within a fatty acid synthase] + NADPH + H+ => a (3R)-3-hydroxydecanoyl-[acp domain within a fatty acid synthase] + NADP+ (EC 2.3.1.85, 2.3.1.86)
14. a (3R)-3-hydroxydecanoyl-[acp domain within a fatty acid synthase] => a (2E)-dec-2-enoyl-[acp domain within a fatty acid synthase] + H2O (EC 2.3.1.85, 2.3.1.86)
15. a (2E)-dec-2-enoyl-[acp domain within a fatty acid synthase] + NADPH + H+ => a decanoyl-[acp domain within a fatty acid synthase] + NADP+ (EC 2.3.1.86, 2.3.1.85)
16. a decanoyl-[acp domain within a fatty acid synthase] + malonyl-CoA + H+ => a 3-oxododecanoyl-[acp domain within a fatty acid synthase] + CO2 + coenzyme A (EC 2.3.1.85, 2.3.1.86)
17. a 3-oxododecanoyl-[acp domain within a fatty acid synthase] + NADPH + H+ => a (3R)-3-hydroxydodecanoyl-[acp domain within a fatty acid synthase] + NADP+ (EC 2.3.1.85, 2.3.1.86)
18. a (3R)-3-hydroxydodecanoyl-[acp domain within a fatty acid synthase] => a (2E)-dodec-2-enoyl-[acp domain within a fatty acid synthase] + H2O (EC 2.3.1.85, 2.3.1.86)
19. a (2E)-dodec-2-enoyl-[acp domain within a fatty acid synthase] + NADPH + H+ => a dodecanoyl-[acp domain within a fatty acid synthase] + NADP+ (EC 2.3.1.86, 2.3.1.85)
20. a dodecanoyl-[acp domain within a fatty acid synthase] + malonyl-CoA + H+ => a 3-oxotetradecanoyl-[acp domain within a fatty acid synthase] + CO2 + coenzyme A (EC 2.3.1.85, 2.3.1.86)
21. a 3-oxotetradecanoyl-[acp domain within a fatty acid synthase] + NADPH + H+ => a (3R)-3-hydroxytetradecanoyl-[acp domain within a fatty acid synthase] + NADP+ (EC 2.3.1.85, 2.3.1.86)
22. a (3R)-3-hydroxytetradecanoyl-[acp domain within a fatty acid synthase] => a (2E)-tetradec-2-enoyl-[acp domain within a fatty acid synthase] + H2O (EC 2.3.1.85, 2.3.1.86)
23. a (2E)-tetradec-2-enoyl-[acp domain within a fatty acid synthase] + NADPH + H+ => a myristoyl-[acp domain within a fatty acid synthase] + NADP+ (EC 2.3.1.86, 2.3.1.85)
24. a myristoyl-[acp domain within a fatty acid synthase] + malonyl-CoA + H+ => a 3-oxohexadecanoyl-[acp domain within a fatty acid synthase] + CO2 + coenzyme A (EC 2.3.1.85, 2.3.1.86)
25. a 3-oxohexadecanoyl-[acp domain within a fatty acid synthase] + NADPH + H+ => a (3R)-3-hydroxyhexadecanoyl-[acp domain within a fatty acid synthase] + NADP+ (EC 2.3.1.85, 2.3.1.86)
26. a (3R)-3-hydroxyhexadecanoyl-[acp domain within a fatty acid synthase] => a (2E)-hexadec-2-enoyl-[acp domain within a fatty acid synthase] + H2O (EC 2.3.1.85, 2.3.1.86)
27. a (2E)-hexadec-2-enoyl-[acp domain within a fatty acid synthase] + NADPH + H+ => a palmitoyl-[acp domain within a fatty acid synthase] + NADP+ (EC 2.3.1.85, 2.3.1.86)
28. a palmitoyl-[acp domain within a fatty acid synthase] + coenzyme A => palmitoyl-CoA + a holo-[acyl carrier protein] domain within a fatty acid synthase (EC 2.3.1)
29. a palmitoyl-[acp domain within a fatty acid synthase] + H2O => palmitate + a holo-[acyl carrier protein] domain within a fatty acid synthase + H+ (EC 3.1.2.14)
   enzyme: palmitoyl-[acp] thioesterase, encoded by FASN; located in cytoplasm, plasma membrane (sensu Animalia), cytosol, Golgi apparatus, mitochondrion
   follows step 27
30. a dodecanoyl-[acp domain within a fatty acid synthase] + coenzyme A => lauroyl-CoA + a holo-[acyl carrier protein] domain within a fatty acid synthase (EC 2.3.1)
   follows step 19
31. a dodecanoyl-[acp domain within a fatty acid synthase] + H2O => a holo-[acyl carrier protein] domain within a fatty acid synthase + laurate + H+ (EC 3.1.2.21)
   follows step 19

Genes (1): FASN

This is the pathway palmitate biosynthesis I (type I fatty acid synthase)

Identifier: PWY-5994
Synonyms: palmitic acid biosynthesis I; de novo lipogenesis; palmitate biosynthesis I (animals and fungi, cytoplasm)
Pathway class: Palmitate Biosynthesis
Part of: superpathway of mycolate biosynthesis
Linked pathways: an acetoacetyl-[acp domain within a fatty acid synthase] -> fatty acid biosynthesis initiation (animals and fungi, cytoplasm); a palmitoyl-[acp domain within a fatty acid synthase] -> stearate biosynthesis; palmitoyl-CoA -> palmitoleate biosynthesis; a palmitoyl-[acp] -> stearate biosynthesis; an octanoyl-[acp] -> lipoate biosynthesis and incorporation I
Expected taxonomic range: Corynebacterineae; Opisthokonta
References: PMID 17112527, 700134, 7831398, 12654921, 11094259, 10446384, 16477801, 2669958, 15952903, 12882974

Summary (from the reference record of this pathway):
General Background

Fatty acids are key building blocks for the phospholipid components of cell membranes and are determinants of intracellular communication, in the form of lipid second messengers [PMID 11094259], and fatty acyl moieties of proteins that modify their location and function [PMID 10446384].

There are two basic types of fatty acid (FAS) biosynthesis mechanisms, named type I and type II. The type I system is found in mammals and lower eukaryotes. The mammalian system consists of a single gene product that contains all of the reaction centers required to produce a fatty acid (see fatty acid synthase from Homo sapiens), while the system of lower eukaryotes (such as yeast) consists of two genes, whose polypeptide products combine to form a multifunctional complex (see fatty acid synthase from Saccharomyces cerevisiae).

Type II systems are found in bacteria, plants [PMID 15952903], parasites of the Apicomplexa phylum [PMID 17112527] and mitochondria [PMID 12882974, 12654921]. The reactions in these systems are catalyzed by a series of individual soluble proteins that are each encoded by a discrete gene, and the pathway intermediates are transferred between the enzymes as thioesters of a holo-[acyl-carrier protein].

A major difference between the two pathways is that the type I systems accept malonyl-CoA as the source of two-carbon units, while the type II systems accept a malonyl-[acp]. The pathway catalyzed by the type II systems is available at palmitate biosynthesis II (bacteria and plants).

About This Pathway

Mammalian fatty acid synthase enzymes are homodimers whose gigantic subunits (about 240 kDa) are encoded by a single gene [PMID 700134]. Each subunit is multifunctional protein, whose main function is to catalyze the synthesis of palmitate from acetyl-CoA and malonyl-CoA in the presence of NADPH. The two subunits are arranged in a head to tail fashion, and each subunit contains, in addition to an acyl-carrier-protein (acp) domain, additional domains that catalyze 7 different catalytic activities.

The complex catalyzes seven successive cycles, and the final product is palmitoyl-CoA. Although small amounts of stearate are sometimes formed through the actions of FAS, the process generally stops at 16 carbons, and palmitate is released from the ACP moiety [PMID 16477801].

A general description of the reactions catalyzed by the mammalian fatty acid synthase complex is provided by EC reaction 2.3.1.85:

acetyl-CoA + n malonyl-CoA + 2n NADPH + 2n H+ = a long-chain fatty acid + n CO2 + (n+1) coenzyme A + 2n NADP+

The sum of reactions catalyzed by the yeast enzyme is described by EC reaction 2.3.1.86:

acetyl-CoA + n malonyl-CoA + 2n NADPH + 4n H+ = a long-chain acyl-CoA + n CO2 + n coenzyme A + 2n NADP+

Palmitate is one of the most common saturated fatty acids found in animals and plants. It was discovered by Edmond Fremy in 1840 in saponified palm oil, of which it is a major component, hence its name.

Insulin, 3,5,3'-triiodo-L-thyronine, glucocorticoids, and D-glucose induce de novo lipogenesis, while C20 PUFAs (polyunsaturated fatty acids), glucagon, and (R)-adrenaline suppress it [PMID 7831398].
